Candidate Homo sapiens genes, from OCR of the figure and alias matching: EGFR, SRC, CCND1, CASP3, AREG

Caption: The role and mechanism of the estrogen signaling pathway in promoting liver cancer. ERα -36 is a novel non-classical ERα isotype, which may mediate the estrogen signaling pathway to promote liver cancer. Antagonistic treatment of ERα -36 and ERRγ is expected to become a new therapy for liver cancer.
Paper: Anti-Hepatocellular Carcinoma Effect and Molecular Mechanism of the Estrogen Signaling Pathway. Yusheng Guo, et al. Front Oncol. 2021;11:763539. PMC8789654, F6
Pathway figure: Anti-Hepatocellular Carcinoma Effect and Molecular Mechanism of the Estrogen Signaling Pathway
